# cecR regulon

Organism: Escherichia coli K-12 MG1655
Source: CoryneRegNet 7

Repressed targets (5):
Operon starting at b0796
  - cecR (b0796), DNA-binding transcriptional dual regulator CecR: site TTAATCAATCATTTGATTAA, experimental (RegulonDB)
  - ybhG (b0795), HlyD_D23 family protein YbhG: experimental (RegulonDB)
  - ybhS (b0793), ABC exporter membrane subunit YbhS: experimental (RegulonDB)
  - ybhR (b0792), ABC exporter membrane subunit YbhR: experimental (RegulonDB)
  - ybhF (b0794), ABC exporter ATP binding subunit YbhF: experimental (RegulonDB)

Regulator gene: b0796, DNA-binding transcriptional dual regulator CecR
